# Tendon
Organism: Homo sapiens
Source: UniProt tissue, tissue

Members (5):
ADAMTS2, ADAMTS7, COL11A1, COMP, FBN3